Pathway: adenosylcobalamin biosynthesis
Organism: Thiobacillus denitrificans (strain ATCC 25259 / T1)

Class: Cofactor biosynthesis

Sub-pathway: adenosylcobalamin from cob(II)yrinate a,c-diamide
Step 7 of 7: Adenosylcobinamide-GDP ribazoletransferase, gene cobS (Tbd_2710), UniProt Q3SFE7, EC 2.7.8.26
  alpha-ribazole + adenosylcob(III)inamide-GDP = adenosylcob(III)alamin + GMP + H(+) [RHEA:16049]
  alpha-ribazole 5'-phosphate + adenosylcob(III)inamide-GDP = adenosylcob(III)alamin 5'-phosphate + GMP + H(+) [RHEA:23560]
  Cofactors: Mg(2+)
  Location: Cell inner membrane; Multi-pass membrane protein
  Function: Joins adenosylcobinamide-GDP and alpha-ribazole to generate adenosylcobalamin (Ado-cobalamin). Also synthesizes adenosylcobalamin 5'-phosphate from adenosylcobinamide-GDP and alpha-ribazole 5'-phosphate.
  Evidence for the pathway: by sequence model

Sub-pathway: precorrin-2 from uroporphyrinogen III
Step 1 of 1: Siroheme synthase, gene cysG (Tbd_2471), UniProt Q3SG32, EC 2.1.1.107, 1.3.1.76, 4.99.1.4
  uroporphyrinogen III + 2 S-adenosyl-L-methionine = precorrin-2 + 2 S-adenosyl-L-homocysteine + H(+) [RHEA:32459]
  precorrin-2 + NAD(+) = sirohydrochlorin + NADH + 2 H(+) [RHEA:15613]
  siroheme + 2 H(+) = sirohydrochlorin + Fe(2+) [RHEA:24360]
  Evidence for the pathway: by sequence model

Sub-pathway: sirohydrochlorin from precorrin-2
Step 1 of 1: Siroheme synthase, gene cysG (Tbd_2471), UniProt Q3SG32, EC 2.1.1.107, 1.3.1.76, 4.99.1.4
  uroporphyrinogen III + 2 S-adenosyl-L-methionine = precorrin-2 + 2 S-adenosyl-L-homocysteine + H(+) [RHEA:32459]
  precorrin-2 + NAD(+) = sirohydrochlorin + NADH + 2 H(+) [RHEA:15613]
  siroheme + 2 H(+) = sirohydrochlorin + Fe(2+) [RHEA:24360]
  Evidence for the pathway: by sequence model
